Automatic matches of the figure's words to Caenorhabditis elegans gene names (unchecked): apl-1, daf-2, pen-2, sel-12, aph-1, aph-2, sup-17, adm-4, spe-4, daf-9, daf-16, daf-12

Caption: Interaction between sAPL-1 and DAF-2 insulin/IGF-1 receptor and DAF-12/NHR pathways. Schematic representation of APL-1 proteolytic pathway and how sAPL-1 may modulate DAF-2 insulin/IGF-1 receptor and DAF-12/NHR signaling pathways. APL-1 is cleaved by the α/γ-secretase pathway in C. elegans. Released sAPL-1 could act as a signaling molecule in the same cell (autocrine regulation) or in neighboring cells (paracrine regulation) to inhibit daf-2 insulin/IGF-1 receptor and daf-12/NHR pathways to affect worm viability and development. The exact mechanism by which sAPL-1inhibits daf-2 insulin/IGF-1 receptor and daf-12/NHR is still unknown and labeled as a question mark (see ).
Paper: Use of Caenorhabditis elegans as a model to study Alzheimer’s disease and other neurodegenerative diseases. Adanna G. Alexander, et al. Front Genet. 2014;5:279. PMC4155875, F2
Pathway figure: Interaction between sAPL-1 and DAF-2 insulin/IGF-1 receptor and DAF-12/NHR pathways
